Estradiol (part 6 of 36)
Homo sapiens, Comparative Toxicogenomics Database, MeSH D004958

- BRCA1 protein affects the reaction [Estradiol promotes the reaction [ESR1 protein binds to NCOA3 protein]] (PMID 18997820)
- BRCA1 protein affects the reaction [Estradiol results in increased expression of CCND1 mRNA] (PMID 18997820)
- BRCA1 protein affects the reaction [Estradiol results in increased expression of MYC mRNA] (PMID 18997820)
- BRCA1 protein affects the reaction [Estradiol results in increased expression of PGR mRNA] (PMID 18997820)
- BRCA1 protein inhibits the reaction [Estradiol results in increased phosphorylation of and results in increased activity of MAPK1 protein] (PMID 18997820)
- BRCA1 protein inhibits the reaction [Estradiol results in increased phosphorylation of and results in increased activity of MAPK3 protein] (PMID 18997820)
- BRCA1 protein promotes the reaction [indole-3-carbinol inhibits the reaction [Estradiol results in increased activity of ESR1 protein]] (PMID 11110848)
- EGF protein inhibits the reaction [Estradiol results in increased expression of BRCA1 mRNA] (PMID 24758408)
- [Estradiol co-treated with Tetrachlorodibenzodioxin] promotes the reaction [DNMT1 protein binds to BRCA1 promoter] (PMID 20631324)
- [Estradiol co-treated with Tetrachlorodibenzodioxin] promotes the reaction [MBD2 protein binds to BRCA1 promoter] (PMID 20631324)
- Estradiol promotes the reaction [EP300 protein binds to BRCA1 promoter] (PMID 16489025)
- Estradiol promotes the reaction [ESR1 protein binds to BRCA1 promoter] (PMID 16489025)
- Estradiol promotes the reaction [ESR1 protein binds to CREBBP protein binds to BRCA1 protein] (PMID 16417649)
- Estradiol promotes the reaction [NCOA1 protein binds to BRCA1 promoter] (PMID 16489025)
- Fulvestrant inhibits the reaction [Estradiol results in increased expression of BRCA1 mRNA] (PMID 12473173, 20206645, 31646340)
- Genistein inhibits the reaction [sodium arsenite inhibits the reaction [Estradiol results in increased expression of BRCA1 protein]] (PMID 30664189)
- PCB 180 inhibits the reaction [Estradiol results in increased expression of BRCA1 mRNA] (PMID 12473173)
- Resveratrol inhibits the reaction [[Estradiol co-treated with Tetrachlorodibenzodioxin] promotes the reaction [DNMT1 protein binds to BRCA1 promoter]] (PMID 20631324)
- Resveratrol inhibits the reaction [[Estradiol co-treated with Tetrachlorodibenzodioxin] promotes the reaction [MBD2 protein binds to BRCA1 promoter]] (PMID 20631324)
- sodium arsenite inhibits the reaction [Estradiol results in increased expression of BRCA1 protein] (PMID 30664189)
- sodium arsenite inhibits the reaction [[Tamoxifen co-treated with Estradiol] results in increased expression of BRCA1 protein] (PMID 30664189)
- [Tamoxifen co-treated with Estradiol] results in increased expression of BRCA1 protein (PMID 30664189)
- [Tetrachlorodibenzodioxin co-treated with Estradiol] promotes the reaction [HDAC1 protein binds to BRCA1 promoter] (PMID 16489025)
- Tetrachlorodibenzodioxin inhibits the reaction [Estradiol promotes the reaction [EP300 protein binds to BRCA1 promoter]] (PMID 16489025)
- Tetrachlorodibenzodioxin inhibits the reaction [Estradiol promotes the reaction [NCOA1 protein binds to BRCA1 promoter]] (PMID 16489025)
- Tetrachlorodibenzodioxin inhibits the reaction [Estradiol results in increased expression of BRCA1 mRNA] (PMID 12473173, 16489025, 20631324)
- Tetrachlorodibenzodioxin inhibits the reaction [Estradiol results in increased expression of BRCA1 protein] (PMID 20631324, 22197621)
- 3,3'-diindolylmethane inhibits the reaction [Estradiol results in increased expression of BRD2 mRNA] (PMID 11179685)
- Tetrachlorodibenzodioxin inhibits the reaction [Estradiol results in increased expression of BRD2 mRNA] (PMID 11179685)
- Estradiol promotes the reaction [ESR1 protein binds to BRD8 protein] (PMID 29389661, 32088792)
- [Estradiol co-treated with Norethindrone Acetate] results in increased expression of BRI3 mRNA (PMID 22217510)
- [Estradiol binds to ESR2 protein] which results in increased expression of BRI3BP mRNA (PMID 20404318)
- [Estradiol co-treated with Tetrachlorodibenzodioxin] results in decreased expression of BRINP2 mRNA (PMID 19619570)
- Raloxifene Hydrochloride inhibits the reaction [Estradiol results in increased expression of BRINP2 mRNA] (PMID 21185374)
- [Estradiol co-treated with TGFB1 protein] results in increased expression of BRSK1 mRNA (PMID 30165855)
- [Estradiol co-treated with Bucladesine co-treated with Medroxyprogesterone Acetate] results in increased expression of BSND mRNA (PMID 20823114)
- [Estradiol co-treated with ESR1 protein] results in increased expression of BSP mRNA (PMID 19347870)
- [Estradiol co-treated with ESR2 protein] results in increased expression of BSP mRNA (PMID 19347870)
- [Estradiol co-treated with TGFB1 protein] results in decreased expression of BSPRY mRNA (PMID 30165855)
- [Estradiol co-treated with Tetrachlorodibenzodioxin] results in increased expression of BST2 mRNA (PMID 19619570)
- [Estradiol co-treated with TGFB1 protein] results in decreased expression of BST2 mRNA (PMID 30165855)
- [Estradiol co-treated with TGFB1 protein] results in decreased expression of BTBD18 mRNA (PMID 30165855)
- [Estradiol co-treated with TGFB1 protein] results in increased expression of BTBD19 mRNA (PMID 30165855)
- [Estradiol co-treated with Progesterone] results in increased expression of BTBD3 mRNA (PMID 20660070)
- [Estradiol co-treated with TGFB1 protein] results in decreased expression of BTC mRNA (PMID 30165855)
- [Estradiol co-treated with EGF protein] results in decreased expression of BTG2 mRNA (PMID 24758408)
- [Estradiol co-treated with TGFB1 protein] results in decreased expression of BTG2 mRNA (PMID 30165855)
- [Estradiol co-treated with TGFB1 protein] results in decreased expression of BTN3A2 mRNA (PMID 30165855)
- [Estradiol co-treated with Progesterone] results in increased expression of BTNL9 mRNA (PMID 20660070)
- [Estradiol co-treated with ESR1 protein] promotes the reaction [ESR1 protein binds to BTRC protein] (PMID 26990689)
- Estradiol inhibits the reaction [ESR1 protein promotes the reaction [BTRC protein binds to CTNNB1 protein]] (PMID 26990689)
- [Estradiol co-treated with TGFB1 protein] results in decreased expression of BUB1B-PAK6 mRNA (PMID 30165855)
- [Estradiol co-treated with TGFB1 protein] results in decreased expression of BZW2 mRNA (PMID 30165855)
- [Estradiol co-treated with TGFB1 protein] results in decreased expression of C11ORF52 mRNA (PMID 30165855)
- [Estradiol co-treated with TGFB1 protein] results in decreased expression of C11ORF71 mRNA (PMID 30165855)
- [Estradiol binds to ESR2 protein] which results in increased expression of C14ORF132 mRNA (PMID 20404318)
- [Estradiol binds to ESR2 protein] which results in increased expression of C14ORF180 mRNA (PMID 20404318)
- [Estradiol co-treated with TGFB1 protein] results in decreased expression of C15ORF61 mRNA (PMID 30165855)
- [Estradiol co-treated with TGFB1 protein] results in decreased expression of C1ORF115 mRNA (PMID 30165855)
- [Estradiol co-treated with TGFB1 protein] results in decreased expression of C1ORF116 mRNA (PMID 30165855)
- [Estradiol co-treated with TGFB1 protein] results in decreased expression of C1ORF210 mRNA (PMID 30165855)
- [Estradiol co-treated with TGFB1 protein] results in decreased expression of C1ORF226 mRNA (PMID 30165855)
- [Estradiol co-treated with TGFB1 protein] results in decreased expression of C1QL1 mRNA (PMID 30165855)
- [Estradiol co-treated with TGFB1 protein] results in increased expression of C1QTNF2 mRNA (PMID 30165855)
- [Estradiol co-treated with Progesterone] results in decreased expression of C1QTNF7 mRNA (PMID 20660070)
- [Estradiol co-treated with Bucladesine co-treated with Medroxyprogesterone Acetate] results in increased expression of C1R mRNA (PMID 20823114)
- [Estradiol co-treated with Tetrachlorodibenzodioxin] results in decreased expression of C1R mRNA (PMID 19619570)
- [Estradiol co-treated with TGFB1 protein] results in decreased expression of C1R mRNA (PMID 30165855)
- [Estradiol co-treated with TGFB1 protein] results in decreased expression of C1RL mRNA (PMID 30165855)
- [Estradiol co-treated with Tetrachlorodibenzodioxin] results in increased expression of C1S mRNA (PMID 19619570)
- [Estradiol co-treated with Progesterone] results in decreased expression of C2 mRNA (PMID 20660070)
- [Estradiol co-treated with TGFB1 protein] results in decreased expression of C21ORF91 mRNA (PMID 30165855)
- Estradiol promotes the reaction [C2CD3 protein binds to ESR1 protein] (PMID 27156127)
- [Estradiol co-treated with Progesterone] results in decreased expression of C2CD4A mRNA (PMID 20660070)
- [Estradiol co-treated with TGFB1 protein] results in decreased expression of C2ORF15 mRNA (PMID 30165855)
- [Estradiol co-treated with TGFB1 protein] results in increased expression of C2ORF72 mRNA (PMID 30165855)
- [Estradiol co-treated with Tetrachlorodibenzodioxin] results in increased expression of C3 mRNA (PMID 19619570)
- [Estradiol co-treated with TGFB1 protein] results in decreased expression of C3 mRNA (PMID 30165855)
- Estradiol inhibits the reaction [Fulvestrant results in decreased expression of C3 mRNA] (PMID 31646340)
- Fulvestrant inhibits the reaction [Estradiol results in decreased expression of C3 mRNA] (PMID 31646340)
- [Estradiol co-treated with TGFB1 protein] results in increased expression of C3ORF52 mRNA (PMID 30165855)
- [Estradiol binds to ESR2 protein] which results in increased expression of C3ORF70 mRNA (PMID 20404318)
- [Estradiol co-treated with TGFB1 protein] results in decreased expression of C4A mRNA (PMID 30165855)
- [Estradiol co-treated with TGFB1 protein] results in decreased expression of C4B mRNA (PMID 30165855)
- [Estradiol co-treated with TGFB1 protein] results in decreased expression of C6ORF132 mRNA (PMID 30165855)
- [Estradiol co-treated with TGFB1 protein] results in increased expression of C8ORF48 mRNA (PMID 30165855)
- [Estradiol co-treated with TGFB1 protein] results in decreased expression of C9ORF152 mRNA (PMID 30165855)
- [Estradiol co-treated with Tetrachlorodibenzodioxin] results in decreased expression of CA11 mRNA (PMID 19619570)
- [Estradiol co-treated with TGFB1 protein] results in decreased expression of CA11 mRNA (PMID 30165855)
- 1,3-bis(4-hydroxyphenyl)-4-methyl-5-(4-(2-piperidinylethoxy)phenol)-1H-pyrazole inhibits the reaction [Estradiol results in increased expression of CA12 mRNA] (PMID 33419253)
- EGF protein inhibits the reaction [Estradiol results in increased expression of CA12 mRNA] (PMID 24758408)
- [Estradiol co-treated with Progesterone] results in decreased expression of CA12 mRNA (PMID 20660070)
- [Estradiol co-treated with Tetrachlorodibenzodioxin] results in decreased expression of CA12 mRNA (PMID 19619570)
- [Estradiol co-treated with TGFB1 protein] results in increased expression of CA12 mRNA (PMID 30165855)
- Estradiol promotes the reaction [ESR2 protein affects the expression of CA12 mRNA] (PMID 20404318)
- [Estradiol co-treated with Progesterone] results in decreased expression of CA2 mRNA (PMID 20660070)
- [Estradiol co-treated with Tetrachlorodibenzodioxin] results in decreased expression of CA2 mRNA (PMID 19619570)
- [Progesterone co-treated with Estradiol] results in decreased expression of CA2 mRNA (PMID 17404688)
- [Estradiol co-treated with Norethindrone Acetate] results in increased expression of CA4 mRNA (PMID 22217510)
- [Estradiol co-treated with TGFB1 protein] results in increased expression of CA8 mRNA (PMID 30165855)
- [Estradiol co-treated with TGFB1 protein] results in decreased expression of CA9 mRNA (PMID 30165855)
- EGF protein promotes the reaction [Estradiol results in decreased expression of CAB39L mRNA] (PMID 24758408)
- [Estradiol co-treated with TGFB1 protein] results in increased expression of CABLES1 mRNA (PMID 30165855)
- [Estradiol binds to ESR2 protein] which results in increased expression of CABLES2 mRNA (PMID 20404318)
- EGF protein inhibits the reaction [Estradiol results in decreased expression of CACHD1 mRNA] (PMID 24758408)
- [Estradiol co-treated with Tetrachlorodibenzodioxin] results in increased expression of CACNA1D mRNA (PMID 19619570)
- bisphenol A promotes the reaction [Estradiol results in decreased activity of [CACNA1E protein binds to CACNB3 protein]] (PMID 23197648)
- Estradiol promotes the reaction [bisphenol A results in decreased activity of [CACNA1E protein binds to CACNB3 protein]] (PMID 23197648)
- Estradiol results in decreased activity of [CACNA1E protein binds to CACNB3 protein] (PMID 23197648)
- [Estradiol co-treated with TGFB1 protein] results in increased expression of CACNA1G mRNA (PMID 30165855)
- [Progesterone co-treated with Estradiol] results in decreased expression of CACNA1G mRNA (PMID 17404688)
- [Estradiol co-treated with TGFB1 protein] results in decreased expression of CACNA1I mRNA (PMID 30165855)
- Estradiol promotes the reaction [ESR2 protein affects the expression of CACNA1I mRNA] (PMID 20404318)
- [Estradiol binds to ESR2 protein] which results in increased expression of CACNA2D2 mRNA (PMID 20404318)
- [Estradiol binds to ESR2 protein] which results in increased expression of CACNB4 mRNA (PMID 20404318)
- [Estradiol co-treated with Tetrachlorodibenzodioxin] results in decreased expression of CACNG4 mRNA (PMID 19619570)
- Estradiol inhibits the reaction [Tetrachlorodibenzodioxin promotes the reaction [ESR1 protein binds to CAD promoter]] (PMID 16675542)
- Fulvestrant inhibits the reaction [Estradiol results in increased expression of CAD mRNA] (PMID 16675542)
- Tetrachlorodibenzodioxin inhibits the reaction [Estradiol results in increased expression of CAD mRNA] (PMID 16675542)
- [Estradiol co-treated with Progesterone] results in decreased expression of CADM1 mRNA (PMID 20660070)
- [Estradiol co-treated with TGFB1 protein] results in decreased expression of CADM4 mRNA (PMID 30165855)
- [Estradiol co-treated with Tetrachlorodibenzodioxin] results in decreased expression of CADPS2 mRNA (PMID 19619570)
- [Estradiol binds to ESR2 protein] which results in increased expression of CALCR mRNA (PMID 20404318)
- [Estradiol co-treated with Tetrachlorodibenzodioxin] results in decreased expression of CALCR mRNA (PMID 19619570)
- [Estradiol co-treated with TGFB1 protein] results in increased expression of CALD1 mRNA (PMID 30165855)
- [Estradiol co-treated with Bucladesine co-treated with Medroxyprogesterone Acetate] results in decreased expression of CALM1 mRNA (PMID 20823114)
- 3,3'-diindolylmethane promotes the reaction [Estradiol results in decreased expression of CALM2 mRNA] (PMID 11179685)
- Tetrachlorodibenzodioxin promotes the reaction [Estradiol results in decreased expression of CALM2 mRNA] (PMID 11179685)
- [Estradiol co-treated with TGFB1 protein] results in decreased expression of CALML3 mRNA (PMID 30165855)
- [Estradiol co-treated with TGFB1 protein] results in decreased expression of CALML5 mRNA (PMID 30165855)
- [Estradiol co-treated with TGFB1 protein] results in increased expression of CALU mRNA (PMID 30165855)
- [Estradiol co-treated with TGFB1 protein] results in decreased expression of CAMK2B mRNA (PMID 30165855)
- [Estradiol co-treated with Progesterone] results in increased expression of CAMK2D mRNA (PMID 20660070)
- [Estradiol co-treated with TGFB1 protein] results in decreased expression of CAMK2D mRNA (PMID 30165855)
- [Estradiol co-treated with Progesterone] results in decreased expression of CAMK2N1 mRNA (PMID 20660070)
- [Estradiol co-treated with TGFB1 protein] results in increased expression of CAMK2N2 mRNA (PMID 30165855)
- 2',3',4',5'-tetrachloro-4-biphenylol inhibits the reaction [Estradiol results in increased activity of CAMK4 protein] (PMID 16413991)
- [Estradiol co-treated with TGFB1 protein] results in increased expression of CAMK4 mRNA (PMID 30165855)
- [Estradiol co-treated with Tetrachlorodibenzodioxin] results in decreased expression of CAMTA2 mRNA (PMID 19619570)
- 4-(6-bromo-1,3-benzodioxol-5-yl)-3a,4,5,9b-3H-cyclopenta(c)quinoline inhibits the reaction [Estradiol promotes the reaction [CAPN1 protein results in increased cleavage of and results in increased activity of CAPN1 protein]] (PMID 24440569)
- Estradiol promotes the reaction [CAPN1 protein results in increased cleavage of and results in increased activity of CAPN1 protein] (PMID 24440569)
- GPER1 protein affects the reaction [Estradiol promotes the reaction [CAPN1 protein results in increased cleavage of and results in increased activity of CAPN1 protein]] (PMID 24440569)
- [Estradiol co-treated with Bucladesine co-treated with Medroxyprogesterone Acetate] results in decreased expression of CAPN2 mRNA (PMID 20823114)
- [Estradiol co-treated with EGF protein] results in increased expression of CAPN2 mRNA (PMID 24758408)
- [Estradiol co-treated with TGFB1 protein] results in increased expression of CAPN2 mRNA (PMID 30165855)
- [Estradiol co-treated with TGFB1 protein] results in increased expression of CAPN5 mRNA (PMID 30165855)
- [Estradiol co-treated with Progesterone] results in increased expression of CAPN6 mRNA (PMID 20660070)
- [Estradiol co-treated with TGFB1 protein] results in decreased expression of CAPN6 mRNA (PMID 30165855)
- [Progesterone co-treated with Estradiol] results in increased expression of CAPN6 mRNA (PMID 17404688)
- [Estradiol co-treated with TGFB1 protein] results in decreased expression of CAPN8 mRNA (PMID 30165855)
- [Estradiol co-treated with TGFB1 protein] results in increased expression of CAPRIN2 mRNA (PMID 30165855)
- [Estradiol co-treated with TGFB1 protein] results in decreased expression of CAPS2 mRNA (PMID 30165855)
- Estradiol inhibits the reaction [Etoposide results in increased expression of CARD10 mRNA] (PMID 19426747)
- [Estradiol co-treated with TGFB1 protein] results in decreased expression of CARD14 mRNA (PMID 30165855)
- [Estradiol co-treated with TGFB1 protein] results in decreased expression of CARD16 mRNA (PMID 30165855)
- Estradiol inhibits the reaction [Fulvestrant results in increased expression of CARM1 mRNA] (PMID 31646340)
- Estradiol promotes the reaction [CARM1 protein binds to TFF1 promoter] (PMID 20360387)
- EGF protein inhibits the reaction [Estradiol results in decreased expression of CASK mRNA] (PMID 24758408)
- [Estradiol co-treated with TGFB1 protein] results in decreased expression of CASKIN1 mRNA (PMID 30165855)
- [Estradiol co-treated with TGFB1 protein] results in decreased expression of CASP1 mRNA (PMID 30165855)
- [Estradiol co-treated with TGFB1 protein] results in decreased expression of CASP10 mRNA (PMID 30165855)
- [2-(2-amino-3-methoxyphenyl)-4H-1-benzopyran-4-one results in decreased activity of [MAPK1 protein co-treated with MAPK3 protein]] inhibits the reaction [[Estradiol co-treated with LEP protein] results in decreased activity of CASP3 protein] (PMID 23850738)
- [2-(2-amino-3-methoxyphenyl)-4H-1-benzopyran-4-one results in decreased activity of [MAPK1 protein co-treated with MAPK3 protein]] inhibits the reaction [Estradiol results in decreased activity of CASP3 protein] (PMID 23850738)
- [2-(2-amino-3-methoxyphenyl)-4H-1-benzopyran-4-one results in decreased activity of [MAPK1 protein co-treated with MAPK3 protein]] inhibits the reaction [Estradiol results in decreased expression of CASP3 protein] (PMID 23850738)
- [2-(2-amino-3-methoxyphenyl)-4H-1-benzopyran-4-one results in decreased activity of [MAPK1 protein co-treated with MAPK3 protein]] inhibits the reaction [[LEP protein co-treated with Estradiol] results in decreased expression of CASP3 protein] (PMID 23850738)
- allyl sulfide inhibits the reaction [Estradiol results in decreased cleavage of CASP3 protein] (PMID 34724321)
- [alpha-cyano-(3,4-dihydroxy)-N-benzylcinnamide results in decreased activity of JAK2 protein] inhibits the reaction [[LEP protein co-treated with Estradiol] results in decreased activity of CASP3 protein] (PMID 23850738)
- [alpha-cyano-(3,4-dihydroxy)-N-benzylcinnamide results in decreased activity of JAK2 protein] inhibits the reaction [[LEP protein co-treated with Estradiol] results in decreased expression of CASP3 protein] (PMID 23850738)
- ESR1 protein alternative form promotes the reaction [allyl sulfide inhibits the reaction [Estradiol results in decreased cleavage of CASP3 protein]] (PMID 34724321)
- ESR1 protein alternative form promotes the reaction [MK 2206 inhibits the reaction [Estradiol results in decreased cleavage of CASP3 protein]] (PMID 34724321)
- ESR1 protein alternative form promotes the reaction [RTKI cpd inhibits the reaction [Estradiol results in decreased cleavage of CASP3 protein]] (PMID 34724321)
- [ESR1 protein results in increased susceptibility to Estradiol] inhibits the reaction [Fenofibrate results in decreased expression of CASP3 protein] (PMID 29134746)
- [ESR2 protein results in increased susceptibility to Estradiol] which results in increased cleavage of CASP3 protein (PMID 21732360)
- Estradiol affects the reaction [dibenzo(a,l)pyrene results in increased cleavage of CASP3 protein] (PMID 24954032)
- [Estradiol co-treated with LEP protein] results in decreased expression of CASP3 mRNA (PMID 23850738)
- [Estradiol co-treated with LEP protein] results in decreased expression of CASP3 protein (PMID 23850738)
- Estradiol inhibits the reaction [amyloid beta-protein (1-42) results in increased cleavage of CASP3 protein] (PMID 34318539)
- Estradiol inhibits the reaction [Benzo(a)pyrene results in increased cleavage of CASP3 protein] (PMID 24954032)
- Estradiol inhibits the reaction [Hydrogen Peroxide results in increased expression of CASP3 protein] (PMID 36567042)
- Estradiol promotes the reaction [LEP protein results in decreased activity of CASP3 protein] (PMID 23850738)
- LEP protein promotes the reaction [Estradiol results in decreased activity of CASP3 protein] (PMID 23850738)
- MK 2206 inhibits the reaction [Estradiol results in decreased cleavage of CASP3 protein] (PMID 34724321)
- Okadaic Acid inhibits the reaction [Estradiol inhibits the reaction [Benzo(a)pyrene results in increased cleavage of CASP3 protein]] (PMID 24954032)
- ORAI1 protein promotes the reaction [Estradiol results in decreased expression of CASP3 mRNA] (PMID 32844545)
- RTKI cpd inhibits the reaction [Estradiol results in decreased cleavage of CASP3 protein] (PMID 34724321)
- SB 203580 inhibits the reaction [[ESR2 protein results in increased susceptibility to Estradiol] which results in increased cleavage of CASP3 protein] (PMID 21732360)
- TXNIP protein inhibits the reaction [Estradiol inhibits the reaction [amyloid beta-protein (1-42) results in increased cleavage of CASP3 protein]] (PMID 34318539)
- [Estradiol co-treated with TGFB1 protein] results in decreased expression of CASP4 mRNA (PMID 30165855)
- Estradiol results in increased degradation of and results in decreased activity of CASP6 protein (PMID 15086513)
- leupeptin inhibits the reaction [Estradiol results in increased degradation of and results in decreased activity of CASP6 protein] (PMID 15086513)
- [Estradiol binds to ESR2 protein] which results in increased expression of CASP7 mRNA (PMID 20404318)
- [Estradiol co-treated with EGF protein] results in increased expression of CASP7 mRNA (PMID 24758408)
- Estradiol promotes the reaction [ESR2 protein affects the expression of CASP7 mRNA] (PMID 20404318)
- [Estradiol co-treated with EGF protein] results in decreased expression of CASP9 mRNA (PMID 24758408)
- [Estradiol co-treated with Fulvestrant co-treated with 2-(1H-indazol-4-yl)-6-(4-methanesulfonylpiperazin-1-ylmethyl)-4-morpholin-4-ylthieno(3,2-d)pyrimidine] results in increased cleavage of CASP9 protein (PMID 33484789)
- [Estradiol co-treated with TGFB1 protein] results in decreased expression of CASP9 mRNA (PMID 30165855)
- [Estradiol binds to ESR2 protein] which results in increased expression of CASQ2 mRNA (PMID 20404318)
- [Estradiol co-treated with Bucladesine co-treated with Medroxyprogesterone Acetate] results in increased expression of CAST mRNA (PMID 20823114)
- EGF protein inhibits the reaction [Estradiol results in increased expression of CASTOR1 mRNA] (PMID 24758408)
- [Estradiol co-treated with TGFB1 protein] results in decreased expression of CASTOR1 mRNA (PMID 30165855)
- [Estradiol co-treated with TGFB1 protein] results in decreased expression of CASTOR3P mRNA (PMID 30165855)
- [Estradiol co-treated with TGFB1 protein] results in decreased expression of CASZ1 mRNA (PMID 30165855)
- [Estradiol co-treated with Medroxyprogesterone] affects the activity of CAT protein (PMID 16584521)
- Estradiol inhibits the reaction [Hydrogen Peroxide results in decreased expression of CAT mRNA] (PMID 36567042)
- Estradiol inhibits the reaction [Hydrogen Peroxide results in decreased expression of CAT protein] (PMID 36567042)
- Estradiol promotes the reaction [CATSPERE protein binds to ESR1 protein] (PMID 27156127)
- [Estradiol co-treated with Tetrachlorodibenzodioxin] results in decreased expression of CAV1 mRNA (PMID 19619570)
- Estradiol inhibits the reaction [Fulvestrant results in decreased expression of CAV1 mRNA] (PMID 31646340)
- [Estradiol co-treated with Bucladesine co-treated with Medroxyprogesterone Acetate] results in decreased expression of CAV2 mRNA (PMID 20823114)
- [Estradiol co-treated with Tetrachlorodibenzodioxin] results in decreased expression of CAV2 mRNA (PMID 19619570)
- [Estradiol co-treated with TGFB1 protein] results in decreased expression of CAVIN2 mRNA (PMID 30165855)
- [Estradiol co-treated with TGFB1 protein] results in increased expression of CAVIN3 mRNA (PMID 30165855)
- EGF protein inhibits the reaction [Estradiol results in decreased expression of CBLB mRNA] (PMID 24758408)
- [Estradiol co-treated with TGFB1 protein] results in decreased expression of CBLC mRNA (PMID 30165855)
- [Estradiol co-treated with Progesterone] results in increased expression of CBR3 mRNA (PMID 20660070)
- [Estradiol co-treated with TGFB1 protein] results in increased expression of CBX2 mRNA (PMID 30165855)
- Estradiol promotes the reaction [CBX3 protein binds to ESR1 protein] (PMID 27156127)
- [Estradiol co-treated with Norethindrone Acetate] results in decreased expression of CBX6 mRNA (PMID 22217510)
- [Estradiol co-treated with TGFB1 protein] results in decreased expression of CBX7 mRNA (PMID 30165855)
- [Estradiol co-treated with TGFB1 protein] results in increased expression of CCBE1 mRNA (PMID 30165855)
- [Estradiol co-treated with TGFB1 protein] results in decreased expression of CCDC102B mRNA (PMID 30165855)
- [Estradiol co-treated with TGFB1 protein] results in decreased expression of CCDC106 mRNA (PMID 30165855)
- [Estradiol co-treated with TGFB1 protein] results in decreased expression of CCDC121 mRNA (PMID 30165855)
- Estradiol promotes the reaction [CCDC158 protein binds to ESR1 protein] (PMID 27156127)
- [Estradiol co-treated with TGFB1 protein] results in increased expression of CCDC184 mRNA (PMID 30165855)
- [Estradiol co-treated with Progesterone] results in increased expression of CCDC3 mRNA (PMID 20660070)
- [Estradiol co-treated with TGFB1 protein] results in decreased expression of CCDC3 mRNA (PMID 30165855)
- Estradiol promotes the reaction [CCDC47 protein binds to ESR1 protein] (PMID 27156127)
- [Estradiol co-treated with TGFB1 protein] results in increased expression of CCDC71L mRNA (PMID 30165855)
- [Estradiol co-treated with TGFB1 protein] results in increased expression of CCDC74A mRNA (PMID 30165855)
- [Estradiol co-treated with TGFB1 protein] results in increased expression of CCDC74B mRNA (PMID 30165855)
- [Estradiol co-treated with TGFB1 protein] results in increased expression of CCDC80 mRNA (PMID 30165855)
- [Estradiol co-treated with TGFB1 protein] results in increased expression of CCDC82 mRNA (PMID 30165855)
- EGF protein inhibits the reaction [Estradiol results in decreased expression of CCDC83 mRNA] (PMID 24758408)
- [Estradiol co-treated with TGFB1 protein] results in decreased expression of CCDC88C mRNA (PMID 30165855)
- [Estradiol co-treated with TGFB1 protein] results in increased expression of CCDC9B mRNA (PMID 30165855)
- ESR1 protein affects the reaction [Estradiol results in increased expression of CCKBR mRNA] (PMID 15223131)
- ESR1 protein affects the reaction [Estradiol results in decreased activity of CCL2 protein] (PMID 17006379)
- [Estradiol co-treated with TGFB1 protein] results in decreased expression of CCL2 mRNA (PMID 30165855)
- Estradiol inhibits the reaction [IL1A protein promotes the reaction [[RELA protein binds to NFKB1 protein] which binds to CCL2 promoter]] (PMID 10614622)
- Estradiol inhibits the reaction [IL1A protein results in increased expression of CCL2 mRNA] (PMID 10614622)
- Estradiol inhibits the reaction [IL1A protein results in increased secretion of CCL2 protein] (PMID 10614622)
- Fulvestrant inhibits the reaction [Estradiol inhibits the reaction [IL1A protein results in increased secretion of CCL2 protein]] (PMID 10614622)
- Fulvestrant inhibits the reaction [Estradiol results in decreased activity of CCL2 protein] (PMID 17006379)
- Fulvestrant inhibits the reaction [Estradiol results in decreased expression of CCL2 mRNA] (PMID 31646340)
- [Estradiol co-treated with TGFB1 protein] results in decreased expression of CCL20 mRNA (PMID 30165855)
- [Estradiol binds to ESR2 protein] which results in decreased expression of CCL3 mRNA (PMID 20404318)
- [Estradiol binds to ESR2 protein] which results in decreased expression of CCL3L3 mRNA (PMID 20404318)
- [Estradiol co-treated with Norethindrone Acetate] results in decreased expression of CCL5 protein (PMID 16842799)
